MiRNA targeted the signaling pathways of upregulated genes in coronary atherosclerotic lesion
Effects of statin on circulating microRNAome and predicted function regulatory network in patients with unstable angina. Jingjin Li, et al. BMC Med Genomics. 2015;8:12. PMC4364658, F2

MiRNA targeted the signaling pathways of upregulated genes in coronary atherosclerotic lesion. The data which compared coronary atherosclerotic plaque and IMA (internal mammary artery) were obtained from GEO database. SAM was used to analyze the significantly differentially expressed genes (FDR<0.05). Those genes enriched pathways and miRNA target gene pathways were clustered by DAVID based on Reactome pathway. A: Whole blood miRNAs target pathways. B: plasma miRNAs target pathways. Illustration combined the miRNA target pathways which were also involved in the coronary atherosclerosis plaque.
